Candidate Homo sapiens genes, from OCR of the figure and alias matching: NLRP3, CD36, GPX1, CAT, ICAM1, VCAM1, MMP9

Caption: The potential pathway by which gut microbes and metabolites influence atherosclerosis. ①②③④TMAO, LPS, and other metabolites primarily regulate the signaling pathways including JNK, NLRP3, ER-stress, and mitochondrial oxidation, resulting in the production of inflammatory factors and adhesion molecules that exacerbate disease progression. On the contrary, metabolites such as short-chain fatty acids (SCFAs) yield opposite effects⑤⑥⑦. Additionally, bile acids like CDCA and UDCA regulate the TGR5 signaling pathway to suppress inflammatory responses⑧. Notes: SCFAs, short chain fatty acids; TMAO, trimethylamino oxide; LPS, lipopolysaccharide; CDCA, chenodeoxycholic acid; UDCA, ursodesoxycholic acid; IL-1β, interleukin-1β; IL-6, interleukin-6; IL-18, interleukin-18; IL-1, interleukin-1; TNF-α, tumor necrosis factor-α; hs-CRP, high-sensitivity C-reactive protein; VCAM-1, vascular cell adhesion molecule-1; MMP9, matrix metalloprotein9; SOD1, superoxide dismutase1; GPX1, glutathione peroxidase 1; CAT, catalase; CD36, cluster of differentiation 36; NF-κB, nuclear factor-k-gene binding; ER stress, endoplasmic reticulum stress; ROS, reactive oxygen species; NLRP3, NOD-like receptor thermal protein domain-associated protein 3; JNK1/2, c-Jun N-terminal kinase 1/2; TLR, Toll-like receptor; TGR5, Takeda G protein-coupled receptor 5; GPR41/43, G protein-coupled receptor 41/43
Paper: Gut microbiota: a novel strategy affecting atherosclerosis. Lingshuang Yang, et al. Microbiol Spectr. 2025 Aug;13(8). PMC12323382, F3
Pathway figure: Potential pathway by which gut microbes and metabolites influence atherosclerosis
